Complex: GPS2-NR1H4 complex
Species: Homo sapiens
Database: CORUM
Description: Formation of the GPS2-NR1H4 complex is enhanced by the FXR (NR1H4) agonist GW4064.
Synonyms: GPS2-FXR complex
Functions: nucleus
Drugs: Using mammalian two-hybrid experiments, it was shown that (the non-FDA approved) ligand GW4064 increases the formation of the GPS2-NR1H4 complex (PMID: 17895379).
Cell line: in vitro
Purification: two hybrid
Reference: PMID 17895379

Subunits (2):
- NR1H4 (nuclear receptor subfamily 1 group H member 4): Bile acid receptor
- GPS2 (G protein pathway suppressor 2): G protein pathway suppressor 2
